SMG9: pathway-derived functional interactions
Reactome functional interaction network. Organism: Homo sapiens.

SMG9 is acted on by [expression control] MEF2A, NFKB1.
SMG9 is functionally linked, without direction, to [same complex, shared input] CASC3, EIF4A3, EIF4G1, ETF1, FAU, GSPT1, GSPT2, MAGOH, MAGOHB, NCBP1, NCBP2, PABPC1, RBM8A, RNPS1, RPL10, RPL10A, RPL11, RPL12, RPL13, RPL13A, RPL14, RPL15, RPL17, RPL18, RPL18A, RPL19, RPL21, RPL22, RPL23, RPL23A, RPL24, RPL26, RPL27, RPL27A, RPL28, RPL29, RPL3, RPL30, RPL31, RPL32, RPL34, RPL35, RPL35A, RPL36, RPL36A, RPL37, RPL37A, RPL38, RPL39, RPL4, RPL41, RPL5, RPL6, RPL7, RPL7A, RPL8, RPL9, RPLP0, RPLP1, RPLP2, RPS10, RPS11, RPS12, RPS13, RPS14, RPS15, RPS15A, RPS16, RPS17, RPS18, RPS19, RPS2, RPS20, RPS21, RPS23, RPS24, RPS25, RPS26, RPS27, RPS27A, RPS28, RPS29, RPS3, RPS3A, RPS4X, RPS4Y1, RPS5, RPS6, RPS7, RPS8, RPS9, RPSA, UBA52, UPF1, UPF2, UPF3A, UPF3B.
SMG9 is functionally linked, without direction, to [same complex] SMG1, SMG8.
SMG9 is functionally linked, without direction, to [shared input] DCP1A, PNRC2, PPP2CA, PPP2R1A, PPP2R2A, SMG5, SMG6, SMG7.